di-n-pentyl phthalate
Xenopus laevis, Comparative Toxicogenomics Database, MeSH C034171

Interactions in context:
- di-n-pentyl phthalate inhibits the reaction [[6-fluorotestosterone co-treated with Norgestrel] binds to and results in increased activity of AR.L protein] (PMID 33049310)
- di-n-pentyl phthalate binds to and results in increased activity of ESR1.L protein (PMID 33049310)
- di-n-pentyl phthalate binds to and results in increased activity of ESR2.L protein (PMID 33049310)
